EC 1.1.1.153: sepiapterin reductase (L-erythro-7,8-dihydrobiopterin-forming) (BRENDA) (part 4 of 4)
Reaction: L-erythro-7,8-dihydrobiopterin + NADP+ = sepiapterin + NADPH + H+

Protein in Drosophila melanogaster: studied in [Werner 1990, Ruiz-Vazquez 1996, Yoon 1993, Kim 2015]
Reaction and mechanism in Drosophila melanogaster: L-erythro-7,8-dihydrobiopterin + NADP+ = sepiapterin + NADPH + H+ (enzyme also reduces carbonyl compounds of non-pteridine derivatives) [Yoon 1993]
Natural substrates and products in Drosophila melanogaster: 6-(S)-lactoyl-7,8-dihydropterin + NADPH -> 6-(L-erythro-1',2'-dihydroxypropyl)-7,8-dihydropterin + NADP+ [Werner 1990, Ruiz-Vazquez 1996, Yoon 1993]
Substrates and products in Drosophila melanogaster: 1,2-cyclohexadione + NADPH -> ? [Yoon 1993]; diacetyl + NADPH -> ? [Yoon 1993]; menadione + NADPH -> ? [Yoon 1993]; methylglyoxal + NADPH -> ? [Yoon 1993]; p-nitrobenzaldehyde + NADPH -> p-nitrobenzyl alcohol + NADP+ [Yoon 1993]; phenylglyoxal + NADPH -> ? [Yoon 1993]
Inhibitors (-) in Drosophila melanogaster: N-acetyldopamine (noncompetitive) [Ruiz-Vazquez 1996]; N-acetylserotonin (noncompetitive) [Ruiz-Vazquez 1996]; N-methoxyacetylserotonin (noncompetitive) [Ruiz-Vazquez 1996]; acetic acid (buffers that contain acetate inhibit activity) [Yoon 1993]; Cd2+ (1 mM inhibits entirely) [Yoon 1993]; Fe3+ (1 mM inhibits entirely) [Yoon 1993]; Li+, Na+, Co2+, Mn2+, Ni2+ show slight inhibition at 1 mM [Yoon 1993]; NADPH (more than 0.05 mM causes substrate inhibition) [Yoon 1993]; Sn2+ (1 mM inhibits entirely) [Yoon 1993]
KM in Drosophila melanogaster: 0.153 mM for sepiapterin (estimated) [Ruiz-Vazquez 1996]; 0.0014 mM for NADPH [Yoon 1993]; 0.075 mM for sepiapterin [Yoon 1993]
Specific activity in Drosophila melanogaster: 0.022 µmol/min/mg (measured in female flies, value lower in males) [Ruiz-Vazquez 1996]
Function in Drosophila melanogaster: malfunction (tetrahydrobiopterin deficiencies are implicated in neuronal disorders. Drosophile melanogastersloss-of-function enzyme mutants are resonsibel for hyposensitivityy to oxidative stress, enzyme activity and tetrahydrobiopterin levels in the mutants are significantly reduced compared to wild-type, while levels of phosphorylated Akt and total Akt protein are increased in the enzyme mutants) [Kim 2015]; metabolism (sepiapterin reductase is a key enzyme in the biosynthesis of tetrahydrobiopterin (BH4), an essential cofactor for the synthesis of important biogenic amines, including catecholamines and serotonin) [Kim 2015]; physiological function (sepiapterin reductase plays an important role in the Akt pathway) [Kim 2015]
Subunits in Drosophila melanogaster: monomer (1 * 38400, SDS-PAGE) [Yoon 1993]
Molecular weight in Drosophila melanogaster: 38400 Da (1 * 38400, SDS-PAGE) [Yoon 1993]; 39000 Da (gel filtration, nondissociating PAGE) [Yoon 1993]
pH range in Drosophila melanogaster: 5.7-6.7 (optimium for activity, highest activity in phosphate buffer) [Yoon 1993]
Temperature optimum in Drosophila melanogaster: 30 °C [Yoon 1993]
Temperature range in Drosophila melanogaster: 40-46 °C [Ruiz-Vazquez 1996]
Thermal stability in Drosophila melanogaster: 48 °C (half of activity remains within 30 min) [Yoon 1993]
Storage in Drosophila melanogaster: -40°C, in 50 mM potassium phosphate buffer, pH 6.9, at least stable for two months [Yoon 1993]
Names used in Drosophila melanogaster: sepiapterin reductase [Kim 2015]

Protein in Bos taurus: studied in [Smith 1992, Dowling 1993]; SPR (Q17QK8) [Gao 2009]
Natural substrates and products in Bos taurus: 6-(S)-lactoyl-7,8-dihydropterin + NADPH -> 6-(L-erythro-1',2'-dihydroxypropyl)-7,8-dihydropterin + NADP+ [Smith 1992, Dowling 1993]
Substrates and products in Bos taurus: sepiapterin + NADPH + H+ -> 7,8-dihydrobiopterin + NADP+ [Gao 2009]
Cofactors in Bos taurus: NADPH [Gao 2009]
Inhibitors (-) in Bos taurus: N-acetyl-L-noradrenaline (weak inhibitor, N-acetyl-L-adrenaline does not bind enzyme) [Smith 1992]; N-acetyl-p-tyramine (weak, N-acetyl-m-tyramine shows strong inhibition) [Smith 1992]; N-acetyldopamine (potent competitive inhibitor) [Smith 1992]; N-acetylphenethylamine (weak) [Smith 1992]; N-acetylserotonin (potent competitive inhibitor) [Smith 1992]; N-acetyltryptamine (slight, N-acetyltryptophan does not bind enzyme) [Smith 1992]; N-chloroacetyldopamine (strong inhibitor) [Smith 1992]; N-chloroacetylserotonin (strong competitive inhibitor) [Smith 1992]; N-lactoyldopamine (potent inhibitor) [Smith 1992]; N-methoxyacetylserotonin (strong competitive inhibitor) [Smith 1992]; N-pyruvoyldopamine (potent inhibitor) [Smith 1992]
Specific activity in Bos taurus: 9.76 µmol/min/mg [Dowling 1993]
Source tissue in Bos taurus: adrenal gland (adrenal medulla) [Smith 1992]; brain [Dowling 1993]; aortic endothelial cell [Gao 2009]
Subunits in Bos taurus: homodimer (2 * 29500) [Dowling 1993]
Molecular weight in Bos taurus: 29500 Da (2 * 29500) [Dowling 1993]; 59000 Da (gel filtration) [Dowling 1993]
Storage in Bos taurus: 20°C, after ion exchange chromatography, no change in activity over one year of storage [Dowling 1993]
Names used in Bos taurus: SPR [Gao 2009]

Protein in Bombyx mori: studied in [Meng 2009]
Substrates and products in Bombyx mori: sepiapterin + NADPH + H+ -> 7,8-dihydrobiopterin + NADP+ [Meng 2009]
Cofactors in Bombyx mori: NADPH (NADPH-dependent enzyme) [Meng 2009]
Inhibitors (-) in Bombyx mori: Melatonin [Meng 2009]; N-acetylserotonin [Meng 2009]
IC50 in Bombyx mori: 0.1 mM for Melatonin (recombinant enzyme, in 100 mM potassium phosphate buffer (pH 6.4), at 37°C) [Meng 2009]; 0.2 mM for N-acetylserotonin (recombinant enzyme, in 100 mM potassium phosphate buffer (pH 6.4), at 37°C) [Meng 2009]
KM in Bombyx mori: 0.0283 mM for sepiapterin (recombinant enzyme, in 100 mM potassium phosphate buffer (pH 6.4), at 37°C) [Meng 2009]
Source tissue in Bombyx mori: larva [Meng 2009]
Molecular weight in Bombyx mori: 29200 Da (calculated from amino acid sequence) [Meng 2009]
pH optimum in Bombyx mori: 5 [Meng 2009]
pH range in Bombyx mori: 4-6 [Meng 2009]
Temperature optimum in Bombyx mori: 50 °C [Meng 2009]
Cloning in Bombyx mori: expressed in Escherichia coli BL21 (DE3) cells [Meng 2009]
Purification in Bombyx mori: His GraviTrap nickel affinity column chromatography, gel filtration [Meng 2009]
Names used in Bombyx mori: SPR [Meng 2009]

Protein in Dictyostelium discoideum AX2: studied in [Choi 2006, Choi 2005b]
Natural substrates and products in Dictyostelium discoideum AX2: 1'-oxo-2'-D-hydroxypropyl-tetrahydropterin + NADPH -> tetrahydrodictyopterin + NADP+ [Choi 2006]; 1'-oxo-2'-L-hydroxypropyl-tetrahydropterin + NADPH -> L-erythro-tetrahydrobiopterin + NADP+ [Choi 2006]; quantitative in vivo assay and product determination [Choi 2006]; 1'-oxo-2'-D-hydroxypropyl-tetrahydropterin + NADP+ -> D-sepiapterin + NADPH [Choi 2005b]; 1'-oxo-2'-L-hydroxypropyl-tetrahydropterin + NADP+ -> L-sepiapterin + NADPH [Choi 2005b]; D-threo-tetrahydrobiopterin is synthesized via 1'-oxo-2'-D-hydroxypropyl-tetrahydropterin in Dictyostelium discoideum strain Ax2 [Choi 2005b]
Substrates and products in Dictyostelium discoideum AX2: 1'-oxo-2'-D-hydroxypropyl-tetrahydropterin + NADPH -> tetrahydrodictyopterin + NADP+ (preferred substrate) [Choi 2006]; product determination [Choi 2006]; 1'-oxo-2'-D-hydroxypropyl-tetrahydropterin + NADP+ -> D-sepiapterin + NADPH (product: i.e. 1'-oxo-2'-D-hydroxypropyl-dihydropterin) [Choi 2005b]; 1'-oxo-2'-L-hydroxypropyl-tetrahydropterin + NADP+ -> L-sepiapterin + NADPH (product: i.e. 1'-oxo-2'-L-hydroxypropyl-dihydropterin) [Choi 2005b]

Protein in Chlorobium limicola: Q5XPX7 (Q5XPX7: complete ORF) [Choi 2005a]
Natural substrates and products in Chlorobium limicola: 6-pyruvoyltetrahydropterin + 2 NADPH + 2 H+ -> L-threo-tetrahydrobiopterin + 2 NADP+ (final step in the synthesis of tetrahydrobiopterin; product: no formation of the L-erythro isomer) [Choi 2005a]
Substrates and products in Chlorobium limicola: 6-pyruvoyltetrahydropterin + 2 NADPH + 2 H+ -> L-threo-tetrahydrobiopterin + 2 NADP+ (product: no formation of the L-erythro isomer) [Choi 2005a]; sepiapterin + NADPH + H+ -> 7,8-dihydrobiopterin + NADP+ [Choi 2005a]
Cofactors in Chlorobium limicola: NADPH [Choi 2005a]
Cloning in Chlorobium limicola: expressed in Escherichia coli BL21(DE3)/pLysS [Choi 2005a]
Purification in Chlorobium limicola: recombinant protein using His-tag [Choi 2005a]

Protein in Canis lupus familiaris / Gallus gallus: studied in [Katoh 1974]
Natural substrates and products in Canis lupus familiaris / Gallus gallus: 6-(S)-lactoyl-7,8-dihydropterin + NADPH <=> 6-(L-erythro-1',2'-dihydroxypropyl)-7,8-dihydropterin + NADP+ [Katoh 1974]
Cofactors in Canis lupus familiaris / Gallus gallus: NADPH [Katoh 1974]
Source tissue in Canis lupus familiaris / Gallus gallus: blood [Katoh 1974]; erythrocyte [Katoh 1974]; not in leukocytes and ascites tumor cells [Katoh 1974]

Protein in Cavia porcellus / Oryctolagus cuniculus / Sus scrofa: low activity [Katoh 1974]
Natural substrates and products in Cavia porcellus / Oryctolagus cuniculus / Sus scrofa: 6-(S)-lactoyl-7,8-dihydropterin + NADPH <=> 6-(L-erythro-1',2'-dihydroxypropyl)-7,8-dihydropterin + NADP+ [Katoh 1974]
Cofactors in Cavia porcellus / Oryctolagus cuniculus / Sus scrofa: NADPH [Katoh 1974]
Source tissue in Cavia porcellus / Oryctolagus cuniculus / Sus scrofa: blood [Katoh 1974]; erythrocyte [Katoh 1974]; not in leukocytes and ascites tumor cells [Katoh 1974]

Protein in Rattus norvegicus Sprague-Dawley: Sprague-Dawley [Katoh 1974, Katoh 1982]
Natural substrates and products in Rattus norvegicus Sprague-Dawley: 6-(S)-lactoyl-7,8-dihydropterin + NADPH <=> 6-(L-erythro-1',2'-dihydroxypropyl)-7,8-dihydropterin + NADP+ [Katoh 1974]; 6-(S)-lactoyl-7,8-dihydropterin + NADPH -> 6-(L-erythro-1',2'-dihydroxypropyl)-7,8-dihydropterin + NADP+ (terminal step in the biosynthetic pathway for tetrahydrobiopterin) [Katoh 1982]; the enzyme might be involved in regulation of biosynthesis of catecholamines, indoleamines, and tetrahydrobiopterins [Katoh 1982]; sepiapterin + NADPH + H+ -> 7,8-dihydrobiopterin + NADP+ [Katoh 1982]
Substrates and products in Rattus norvegicus Sprague-Dawley: 6-(S)-lactoyl-7,8-dihydropterin + NADPH -> 6-(L-erythro-1',2'-dihydroxypropyl)-7,8-dihydropterin + NADP+ [Katoh 1982]

Protein in Drosophila melanogaster Oregon R: studied in [Werner 1990, Ruiz-Vazquez 1996, Yoon 1993]
Natural substrates and products in Drosophila melanogaster Oregon R: 6-(S)-lactoyl-7,8-dihydropterin + NADPH -> 6-(L-erythro-1',2'-dihydroxypropyl)-7,8-dihydropterin + NADP+ [Werner 1990, Ruiz-Vazquez 1996, Yoon 1993]
Substrates and products in Drosophila melanogaster Oregon R: diacetyl + NADPH -> ? [Yoon 1993]; menadione + NADPH -> ? [Yoon 1993]; methylglyoxal + NADPH -> ? [Yoon 1993]; phenylglyoxal + NADPH -> ? [Yoon 1993]

Protein in Oryzias latipes: studied in [Negishi 2003]
Natural substrates and products in Oryzias latipes: important in the metabolism of tetrahydrobiopterin and sepiapterin [Negishi 2003]
Cofactors in Oryzias latipes: NADPH [Negishi 2003]
Localisation in Oryzias latipes: xanthophore [Negishi 2003]
Source tissue in Oryzias latipes: melanophore (no enzyme detectable) [Negishi 2003]

Protein in Rattus norvegicus Donryu: Donryu [Katoh 1974]
Natural substrates and products in Rattus norvegicus Donryu: 6-(S)-lactoyl-7,8-dihydropterin + NADPH <=> 6-(L-erythro-1',2'-dihydroxypropyl)-7,8-dihydropterin + NADP+ [Katoh 1974]

Protein in Phycomyces sp.: studied in [Kim 2000]

References:
[Katoh 1974] Katoh, S.; Arai, Y.; Taketani, T.; Yamada, S. Sepiapterin reductase in blood of various animals and of leukemic rats (1974), Biochim. Biophys. Acta, 370, 378-388.
[Werner 1990] Werner, E.R.; Werner-Felmayer, G.; Fuchs, D.; Hausen, A.; Reibnegger, G.; Yim, J.J.; Pfleiderer, W.; Wachter, H. Tetrahydrobiopterin biosynthetic activities in human macrophages, fibroblasts, THP-1, and T 24 cells. GTP-cyclohydrolase I is stimulated by interferon-gamma, and 6-pyruvoyl tetrahydropterin synthase and sepiapterin reductase are constitutively present (1990), J. Biol. Chem., 265, 3189-3192.
[Katoh 1982] Katoh, S.; Sueoka, T.; Yamada, S. Direct inhibition of brain sepiapterin reductase by a catecholamine and an indoleamine (1982), Biochem. Biophys. Res. Commun., 105, 75-81.
[Smith 1992] Smith, G.K.; Duch, D.S.; Edelstein, M.P.; Bigham, E.C. New inhibitors of sepiapterin reductase (1992), J. Biol. Chem., 267, 5599-5607.
[Ruiz-Vazquez 1996] Ruiz-Vazquez, P.; Silva, F.J.; Ferre, J. Characterization of sepiapterin reductase activity from Drosophila melanogaster (1996), Comp. Biochem. Physiol. B, 113, 131-136.
[Kim 2000] Kim, Y.A.; Chung, H.J.; Kim, Y.J.; Choi, Y.K.; Hwang, Y.K.; Lee, S.W.; Park, Y.S. Characterization of recombinant Dictyostelium discoideum sepiapterin reductase expressed in E. coli (2000), Mol. Cells, 10, 405-410.
[Yoon 1993] Yoon, K.H.; Cha, K.W.; Park, S.I.; Yim, J.J. Isolation and characterization of sepiapterin reductase from Drosophila melanogaster (1993), Pteridines, 4, 43-50.
[Dowling 1993] Dowling, T.G.; O'Rourke, J.F.; Tipton, K.F. Sepiapterin reductase and ALR2 ("aldose reductase") from bovine brain (1993), Adv. Exp. Med. Biol., 328, 313-324.
[Choi 2005a] Choi, Y.K.; Jun, S.R.; Cha, E.Y.; Park, J.S.; Park, Y.S. Sepiapterin reductases from Chlorobium tepidum and Chlorobium limicola catalyze the synthesis of L-threo-tetrahydrobiopterin from 6-pyruvoyltetrahydropterin (2005), FEMS Microbiol. Lett., 242, 95-99.
[Negishi 2003] Negishi, S.; Fujimoto, K.; Katoh, S. Localization of sepiapterin reductase in pigment cells of Oryzias latipes (2003), Pigment Cell Res., 16, 501-503.
[Choi 2006] Choi, Y.K.; Kong, J.S.; Park, Y.S. Functional role of sepiapterin reductase in the biosynthesis of tetrahydropteridines in Dictyostelium discoideum Ax2 (2006), Biochim. Biophys. Acta, 1760, 877-882.
[Choi 2005b] Choi, Y.K.; Park, J.S.; Kong, J.S.; Morio, T.; Park, Y.S. D-threo-tetrahydrobiopterin is synthesized via 1-oxo-2-D-hydroxypropyl-tetrahydropterin in Dictyostelium discoideum Ax2 (2005), FEBS Lett., 579, 3085-3089.
[Gao 2009] Gao, L.; Pung, Y.F.; Zhang, J.; Chen, P.; Wang, T.; Li, M.; Meza, M.; Toro, L.; Cai, H. Sepiapterin reductase regulation of endothelial tetrahydrobiopterin and nitric oxide bioavailability (2009), Am. J. Physiol. Heart Circ. Physiol., 297, H331-H339.
[Meng 2009] Meng, Y.; Katsuma, S.; Daimon, T.; Banno, Y.; Uchino, K.; Sezutsu, H.; Tamura, T.; Mita, K.; Shimada, T. The silkworm mutant lemon (lemon lethal) is a potential insect model for human sepiapterin reductase deficiency (2009), J. Biol. Chem., 284, 11698-11705.
[Kim 2015] Kim, K.; Kim, H.; Yim, J. Functional analysis of sepiapterin reductase in Drosophila melanogaster (2015), Pteridines, 26, 63-68.